MNXR121048: reaction in the MetaNetX namespace

Reaction: Protein-L-arginine (MNXM146517) + methylglyoxal (MNXM310) = N(omega)-(1-hydroxy-2-oxopropyl)-L-arginine residue (MNXM163442)
Not balanced or not checked.

The same reaction in each source database:
- MetaCyc RXN-17629: methylglyoxal + a [protein]-L-arginine => an Nomega-(1-hydroxy-2-oxopropyl)-[protein]-L-arginine
